Type: small molecule
Organism: Homo sapiens

Curated causal relations that act on it:
PGM2 (Phosphopentomutase) down-regulates the quantity of [this small molecule] by chemical modification.
  Evidence (PMID 17804405; Homo sapiens): Biochemical characterization of phosphoglucomutase (PGM) isozymes indicated that one of them, designated PGM2 in man (PGM1 in mouse) was more active as a phosphopentomutase than as a phosphoglucomutase, whereas mammalian PGM1 (equivalent to PGM2 in mouse) has a phosphopentomutase activity representing only about 0.2% of its phosphoglucomutase activity. Phosphopentomutase catalyzes the conversion of the nucleoside breakdown products ribose 1-phosphate and deoxyribose 1-phosphate to the corresponding 5-phosphopentoses.

Regulated entity: 2-deoxy-alpha-D-ribose 1-phosphate
Identifier: CHEBI:11563